L-histidine biosynthesis in Thermosynechococcus vestitus (strain NIES-2133 / IAM M-273 / BP-1)

Class: Amino-acid biosynthesis

Sub-pathway: L-histidine from 5-phospho-alpha-D-ribose 1-diphosphate
Step 1 of 9: ATP phosphoribosyltransferase, gene hisG (tll0180), UniProt Q8DMD9, EC 2.4.2.17
  1-(5-phospho-beta-D-ribosyl)-ATP + diphosphate = 5-phospho-alpha-D-ribose 1-diphosphate + ATP [RHEA:18473]
  Location: Cytoplasm
  Evidence for the pathway: by sequence model
Step 1 of 9: ATP phosphoribosyltransferase regulatory subunit, gene hisZ (tll0181), UniProt Q8DMD8
  Location: Cytoplasm
  Function: Required for the first step of histidine biosynthesis. May allow the feedback regulation of ATP phosphoribosyltransferase activity by histidine.
  Evidence for the pathway: by sequence model
Step 2 of 9: Histidine biosynthesis bifunctional protein HisIE, gene hisI (tll0233), UniProt Q8DM88, EC 3.5.4.19, 3.6.1.31
  1-(5-phospho-beta-D-ribosyl)-ATP + H2O = 1-(5-phospho-beta-D-ribosyl)-5'-AMP + diphosphate + H(+) [RHEA:22828]
  1-(5-phospho-beta-D-ribosyl)-5'-AMP + H2O = 1-(5-phospho-beta-D-ribosyl)-5-[(5-phospho-beta-D-ribosylamino)methylideneamino]imidazole-4-carboxamide [RHEA:20049]
  Location: Cytoplasm
  Evidence for the pathway: by sequence model
Step 3 of 9: Histidine biosynthesis bifunctional protein HisIE, gene hisI (tll0233), UniProt Q8DM88, EC 3.5.4.19, 3.6.1.31
  1-(5-phospho-beta-D-ribosyl)-ATP + H2O = 1-(5-phospho-beta-D-ribosyl)-5'-AMP + diphosphate + H(+) [RHEA:22828]
  1-(5-phospho-beta-D-ribosyl)-5'-AMP + H2O = 1-(5-phospho-beta-D-ribosyl)-5-[(5-phospho-beta-D-ribosylamino)methylideneamino]imidazole-4-carboxamide [RHEA:20049]
  Location: Cytoplasm
  Evidence for the pathway: by sequence model
Step 4 of 9: 1-(5-phosphoribosyl)-5-[(5-phosphoribosylamino)methylideneamino] imidazole-4-carboxamide isomerase, gene hisA (tll0216), UniProt Q8DMA5, EC 5.3.1.16
  1-(5-phospho-beta-D-ribosyl)-5-[(5-phospho-beta-D-ribosylamino)methylideneamino]imidazole-4-carboxamide = 5-[(5-phospho-1-deoxy-D-ribulos-1-ylimino)methylamino]-1-(5-phospho-beta-D-ribosyl)imidazole-4-carboxamide [RHEA:15469]
  Location: Cytoplasm
  Evidence for the pathway: by sequence model
Step 5 of 9: Imidazole glycerol phosphate synthase subunit HisF, gene hisF (tlr1185), UniProt Q8DJN7, EC 4.3.2.10
  5-[(5-phospho-1-deoxy-D-ribulos-1-ylimino)methylamino]-1-(5-phospho-beta-D-ribosyl)imidazole-4-carboxamide + L-glutamine = D-erythro-1-(imidazol-4-yl)glycerol 3-phosphate + 5-amino-1-(5-phospho-beta-D-ribosyl)imidazole-4-carboxamide + L-glutamate + H(+) [RHEA:24793]
  Location: Cytoplasm
  Function: IGPS catalyzes the conversion of PRFAR and glutamine to IGP, AICAR and glutamate. The HisF subunit catalyzes the cyclization activity that produces IGP and AICAR from PRFAR using the ammonia provided by the HisH subunit.
  Evidence for the pathway: by sequence model
Step 5 of 9: Imidazole glycerol phosphate synthase subunit HisH, gene hisH (tlr1536), UniProt Q8DIP5, EC 4.3.2.10, 3.5.1.2
  5-[(5-phospho-1-deoxy-D-ribulos-1-ylimino)methylamino]-1-(5-phospho-beta-D-ribosyl)imidazole-4-carboxamide + L-glutamine = D-erythro-1-(imidazol-4-yl)glycerol 3-phosphate + 5-amino-1-(5-phospho-beta-D-ribosyl)imidazole-4-carboxamide + L-glutamate + H(+) [RHEA:24793]
  L-glutamine + H2O = L-glutamate + NH4(+) [RHEA:15889]
  Location: Cytoplasm
  Evidence for the pathway: by sequence model
Step 6 of 9: Imidazoleglycerol-phosphate dehydratase, gene hisB (tll0133), UniProt Q8DMI3, EC 4.2.1.19
  D-erythro-1-(imidazol-4-yl)glycerol 3-phosphate = 3-(imidazol-4-yl)-2-oxopropyl phosphate + H2O [RHEA:11040]
  Location: Cytoplasm
  Evidence for the pathway: by sequence model
Step 7 of 9: Histidinol-phosphate aminotransferase, gene hisC (tlr0281), UniProt Q8DM42, EC 2.6.1.9
  L-histidinol phosphate + 2-oxoglutarate = 3-(imidazol-4-yl)-2-oxopropyl phosphate + L-glutamate [RHEA:23744]
  Cofactors: pyridoxal 5'-phosphate
  Evidence for the pathway: by sequence model
Step 9 of 9: Histidinol dehydrogenase, gene hisD (tll2252), UniProt Q8DGR2, EC 1.1.1.23
  L-histidinol + 2 NAD(+) + H2O = L-histidine + 2 NADH + 3 H(+) [RHEA:20641]
  Cofactors: Zn(2+)
  Function: Catalyzes the sequential NAD-dependent oxidations of L-histidinol to L-histidinaldehyde and then to L-histidine.
  Evidence for the pathway: by sequence model
